Piclozotan
organism not stated, Comparative Toxicogenomics Database, MeSH C510463

Interactions in context:
- Piclozotan binds to and results in increased activity of HTR1A protein (PMID 22029386)
